Guanine biosynthetic process enabled by pnp4a Drer
GO-CAM causal activity model. Organism: Danio rerio.

Activities:
1. activity of pnp4a [PMID 39215102]
   is causally upstream of or within guanine biosynthetic process [PMID 39215102]

Gene products: pnp4a